Organism: Mus musculus

Receptors in cell-cell communication lists:
1. Ednra (Endothelin-1 receptor): listed by Baccin 2020, Cain 2020, CellChatDB v2, CellTalkDB, ConnectomeDB2025, Ding 2016, LIANA mouse consensus, NicheNet v1, OmniPath ligrecextra, Skelly 2018; EDN signalling; secreted signaling; KEGG: mmu04080; inferred from the human pair; stimulation; secreted ligand; curators' verdict: not expressed; PMID 16381603, 9082970, 7647976, 2175397, 8440682, 15629009
2. Ednrb (Endothelin receptor type B): listed by Baccin 2020, Cain 2020, CellChatDB v2, CellTalkDB, ConnectomeDB2025, LIANA mouse consensus, NicheNet v1, OmniPath ligrecextra, Skelly 2018; EDN signalling; secreted signaling; KEGG: mmu04080; inferred from the human pair; predicted; secreted ligand; curators' verdict: not expressed; PMID 16381603, 2175397, 14659083, 8440682, 18199583, 15629009
3. Kel (Kell blood group glycoprotein homolog): listed by Baccin 2020, Cain 2020, CellTalkDB, LIANA mouse consensus, OmniPath ligrecextra, Skelly 2018; secreted ligand; curators' verdict: not expressed; PMID 10438732
4. Adra1a (Alpha-1A adrenergic receptor): listed by NicheNet v1; predicted
5. Adra1b (Alpha-1B adrenergic receptor): listed by NicheNet v1; predicted
6. Adra1d (Alpha-1D adrenergic receptor): listed by NicheNet v1; predicted
7. Agtr1a (Type-1 angiotensin II receptor A): listed by NicheNet v1; predicted
8. Avpr1a (Vasopressin V1a receptor): listed by NicheNet v1; predicted
9. Avpr1b (Vasopressin V1b receptor): listed by NicheNet v1; predicted
10. Bdkrb1 (B1 bradykinin receptor): listed by NicheNet v1; predicted
11. Bdkrb2 (B2 bradykinin receptor): listed by NicheNet v1; predicted
12. Casr (Extracellular calcium-sensing receptor): listed by NicheNet v1; predicted
13. Cckar (Cholecystokinin receptor type A): listed by NicheNet v1; predicted
14. Cckbr (Gastrin/cholecystokinin type B receptor): listed by NicheNet v1; predicted
15. Chrm1 (Muscarinic acetylcholine receptor M1): listed by NicheNet v1; predicted
16. Chrm3 (Muscarinic acetylcholine receptor M3): listed by NicheNet v1; predicted
17. Chrm5 (Muscarinic acetylcholine receptor M5): listed by NicheNet v1; predicted
18. Cysltr1 (Cysteinyl leukotriene receptor 1): listed by NicheNet v1; predicted
19. Cysltr2 (Cysteinyl leukotriene receptor 2): listed by NicheNet v1; predicted
20. F2r (Proteinase-activated receptor 1): listed by NicheNet v1; predicted
21. F2rl1 (Proteinase-activated receptor 2): listed by NicheNet v1; predicted
22. F2rl2 (Proteinase-activated receptor 3): listed by NicheNet v1; predicted
23. F2rl3 (Proteinase-activated receptor 4): listed by NicheNet v1; predicted
24. Ffar1 (Free fatty acid receptor 1): listed by NicheNet v1; predicted
25. Ffar2 (Free fatty acid receptor 2): listed by NicheNet v1; predicted
26. Ffar3 (Free fatty acid receptor 3): listed by NicheNet v1; predicted
27. Fpr2 (Formyl peptide receptor 2): listed by NicheNet v1; predicted
28. Gcgr (Glucagon receptor): listed by NicheNet v1; predicted
29. Ghsr (Growth hormone secretagogue receptor type 1): listed by NicheNet v1; predicted
30. Gnrhr (Gonadotropin-releasing hormone receptor): listed by NicheNet v1; predicted
31. Gpr132 (Probable G protein-coupled receptor 132): listed by NicheNet v1; predicted
32. Gpr17 (Uracil nucleotide/cysteinyl leukotriene receptor): listed by NicheNet v1; predicted
33. Gpr4 (G protein-coupled receptor 4): listed by NicheNet v1; predicted
34. Gpr65 (G protein-coupled receptor 65): listed by NicheNet v1; predicted
35. Gpr68 (G protein-coupled receptor 68): listed by NicheNet v1; predicted
36. Gprc6a (G protein-coupled receptor family C group 6 member A): listed by NicheNet v1; predicted
37. Grm1 (Metabotropic glutamate receptor 1): listed by NicheNet v1; predicted
38. Grm5 (Metabotropic glutamate receptor 5): listed by NicheNet v1; predicted
39. Grpr (Gastrin-releasing peptide receptor): listed by NicheNet v1; predicted
40. Hcrtr1 (Orexin/Hypocretin receptor type 1): listed by NicheNet v1; predicted
41. Hcrtr2 (Orexin receptor type 2): listed by NicheNet v1; predicted
42. Hrh1 (Histamine H1 receptor): listed by NicheNet v1; predicted
43. Htr2a (5-hydroxytryptamine receptor 2A): listed by NicheNet v1; predicted
44. Htr2b (5-hydroxytryptamine receptor 2B): listed by NicheNet v1; predicted
45. Htr2c (5-hydroxytryptamine receptor 2C): listed by NicheNet v1; predicted
46. Kiss1r (KiSS-1 receptor): listed by NicheNet v1; predicted
47. Lpar1 (Lysophosphatidic acid receptor 1): listed by NicheNet v1; predicted
48. Lpar2 (Lysophosphatidic acid receptor 2): listed by NicheNet v1; predicted
49. Lpar3 (Lysophosphatidic acid receptor 3): listed by NicheNet v1; predicted
50. Lpar4 (Lysophosphatidic acid receptor 4): listed by NicheNet v1; predicted
51. Lpar5 (Lysophosphatidic acid receptor 5): listed by NicheNet v1; predicted
52. Lpar6 (Lysophosphatidic acid receptor 6): listed by NicheNet v1; predicted
53. Ltb4r1: listed by NicheNet v1; predicted
54. Ltb4r2 (Leukotriene B4 receptor 2): listed by NicheNet v1; predicted
55. Mchr1 (Melanin-concentrating hormone receptor 1): listed by NicheNet v1; predicted
56. Nmbr (Neuromedin-B receptor): listed by NicheNet v1; predicted
57. Nmur1 (Neuromedin-U receptor 1): listed by NicheNet v1; predicted
58. Nmur2 (Neuromedin-U receptor 2): listed by NicheNet v1; predicted
59. Npffr1: listed by NicheNet v1; predicted
60. Npffr2 (Neuropeptide FF receptor 2): listed by NicheNet v1; predicted
61. Npsr1 (Neuropeptide S receptor): listed by NicheNet v1; predicted
62. Ntsr1 (Neurotensin receptor type 1): listed by NicheNet v1; predicted
63. Ntsr2 (Neurotensin receptor type 2): listed by NicheNet v1; predicted
64. Opn4 (Melanopsin): listed by NicheNet v1; predicted
65. Oxtr (Oxytocin receptor): listed by NicheNet v1; predicted
66. P2ry1 (P2Y purinoceptor 1): listed by NicheNet v1; predicted
67. P2ry10 (Putative P2Y purinoceptor 10): listed by NicheNet v1; predicted
68. P2ry2 (P2Y purinoceptor 2): listed by NicheNet v1; predicted
69. P2ry6 (P2Y purinoceptor 6): listed by NicheNet v1; predicted
70. Prokr1 (Prokineticin receptor 1): listed by NicheNet v1; predicted
71. Prokr2 (Prokineticin receptor 2): listed by NicheNet v1; predicted
72. Ptafr (Platelet-activating factor receptor): listed by NicheNet v1; predicted
73. Ptger1 (Prostaglandin E2 receptor EP1 subtype): listed by NicheNet v1; predicted
74. Ptgfr (Prostaglandin F2-alpha receptor): listed by NicheNet v1; predicted
75. Qrfpr (Pyroglutamylated RF-amide peptide receptor): listed by NicheNet v1; predicted
76. Tacr1 (Substance-P receptor): listed by NicheNet v1; predicted
77. Tacr2 (Substance-K receptor): listed by NicheNet v1; predicted
78. Tacr3 (Neuromedin-K receptor): listed by NicheNet v1; predicted
79. Tbxa2r (Thromboxane A2 receptor): listed by NicheNet v1; predicted
80. Trhr (Thyrotropin-releasing hormone receptor): listed by NicheNet v1; predicted
81. Uts2r (Urotensin-2 receptor): listed by NicheNet v1; predicted
82. Xcr1 (Chemokine XC receptor 1): listed by NicheNet v1; predicted

Ligand: Edn2
Protein name: Endothelin-2